Organism: Shigella boydii serotype 18 (strain CDC 3083-94 / BS512)

Sub-pathway: glutathione from L-cysteine and L-glutamate
Step 1 of 2: Glutamate--cysteine ligase, gene gshA (SbBS512_E3188), UniProt B2U053, EC 6.3.2.2
  L-cysteine + L-glutamate + ATP = gamma-L-glutamyl-L-cysteine + ADP + phosphate + H(+) [RHEA:13285]
  Evidence for the pathway: by sequence model

Pathway: glutathione biosynthesis (sulfur metabolism) in Shigella boydii serotype 18 (strain CDC 3083-94 / BS512).
